RHEA:23480: methylitaconate Delta-isomerase

Enzyme classification: EC 5.3.3.6, methylitaconate Delta-isomerase
Equation: 2-methylene-3-methylsuccinate = dimethylmaleate
Left side:
- 2-methylene-3-methylsuccinate [2-methylene-3-methylsuccinate(2−)]: CHEBI:57637; formula C6H6O4, charge -2; SMILES C=C(C(=O)[O-])C(C)C(=O)[O-]
Right side:
- dimethylmaleate [dimethylmaleate(2−)]: CHEBI:17081; formula C6H6O4, charge -2; SMILES C/C(C(=O)[O-])=C(\C)C(=O)[O-]
Reaction SMILES (left to right): C=C(C(=O)[O-])C(C)C(=O)[O-]>>C/C(C(=O)[O-])=C(\C)C(=O)[O-]
Status: approved, chemically balanced.
Gene Ontology function: GO:0050100 methylitaconate delta-isomerase activity
Cross-references: MetaCyc METHYLITACONATE-DELTA-ISOMERASE-RXN; KEGG R03070

Enzymes curated in Swiss-Prot (1 proteins, 1 organisms):
- Eubacterium barkeri (Clostridium barkeri): mii, 3-methylitaconate isomerase (Q0QLE6; experimental; PMID:19559030, PMID:2776761, PMID:5574401)

Literature: PMID:5574401, PMID:2776761, PMID:19559030
